citronellal
Helicoverpa armigera, Comparative Toxicogenomics Database, MeSH C108217

Citronellal results in increased activity of protein:
- TRPA1 (PMID 25827167)
